Organism: Homo sapiens

Subunits:
Derlin-1 (DERL1, UniProt Q9BUN8). Functional component of endoplasmic reticulum-associated degradation (ERAD) for misfolded lumenal proteins. May act by forming a channel that allows the retrotranslocation of misfolded proteins into the cytosol where they are ubiquitinated and degraded by the proteasome. May mediate the interaction between VCP and the degradation substrate. In case of infection by cytomegaloviruses, it plays a central role in the export from the ER and subsequent degradation of MHC class I heavy chains via its interaction with US11 viral protein, which recognizes and associates with MHC class I heavy chains. Also participates in the degradation process of misfolded cytomegalovirus US2 protein.
Selenoprotein S (SELS, UniProt Q9BQE4). Involved in the degradation process of misfolded endoplasmic reticulum (ER) luminal proteins. Participates in the transfer of misfolded proteins from the ER to the cytosol, where they are destroyed by the proteasome in a ubiquitin-dependent manner. Probably acts by serving as a linker between DERL1, which mediates the retrotranslocation of misfolded proteins into the cytosol, and the ATPase complex VCP, which mediates the translocation and ubiquitination
Transitional endoplasmic reticulum ATPase (VCP, UniProt P55072), EC 3.6.4.6. Necessary for the fragmentation of Golgi stacks during mitosis and for their reassembly after mitosis. Involved in the formation of the transitional endoplasmic reticulum (tER). The transfer of membranes from the endoplasmic reticulum to the Golgi apparatus occurs via 50-70 nm transition vesicles which derive from part-rough, part-smooth transitional elements of the endoplasmic reticulum (tER). Vesicle budding from the tER is an ATP-dependent process. The ternary complex containing UFD1L, VCP and NPLOC4 binds ubiquitinated proteins and is necessary for the export of misfolded proteins from the ER to the cytoplasm, where they are degraded by the proteasome. The NPLOC4-UFD1L-VCP complex regulates spindle disassembly at the end of mitosis and is necessary for the formation of a closed nuclear envelope. Regulates E3 ubiquitin-protein ligase activity of RNF19A (By similarity). Component of the VCP/p97-AMFR/gp78 complex that participates in the final step of the sterol-mediated ubiquitination and endoplasmic reticulum-associated degradation (ERAD) of HMGCR. Also involved in DNA damage response: recruited to double-strand breaks (DSBs) sites in a RNF8- and RNF168-dependent manner and promotes the recruitment of TP53BP1 at DNA damage sites. Recruited to stalled replication forks by SPRTN: may act by mediating extraction of DNA polymerase eta (POLH) to prevent excessive translesion DNA synthesis and limit the incidence of mutations induced by DNA damage.

Enzyme or complex: p97/VCP-VIMP-DERL1 complex